lrrtm2 (ZFIN:ZDB-GENE-080327-8)
GO-CAM causal activity model. Organism: Danio rerio.

Annotated activities:
- lrrtm2 has identical protein binding [direct assay: PMID 19765300]
- lrrtm2 has protein binding [physical interaction: PMID 19765300]